Pathway figure: Neuroprotection by canagliflozin in a Huntington’s disease model: role of HIF-1A and PI3K/AKT signaling
Paper: Neuroprotection by canagliflozin in a Huntington’s disease model: role of HIF-1α and PI3K/AKT signaling. Ali M. Elgindy, et al. Naunyn Schmiedebergs Arch Pharmacol. 2025 Dec 26;399(6). PMC13086672, S2
Text mining of the figure suggests these Homo sapiens genes: HK2, HIF1A, SLC2A1, SLC2A3, BDNF, PIK3CA, PIK3CB, PIK3CD, PIK3CG, PIK3R3, PIK3R4, PIK3R5, PIK3R6, PIK3R1, PIK3R2, AKT1, AKT2, AKT3, CREB1, CREB3, CREB5, CREB3L1, CREB3L2, CREB3L3, CREB3L4, CREM, ATF1, ATF2, NFKB1, TNF, IL6, CASP1, CASP2, CASP4, CASP5, CASP6, CASP8, CASP9, CASP10, CASP12, CASP14, CASP3, CASP7, GABPA, NFE2L2, SOD1, SOD2, SOD3, SIRT1, PPARGC1A

Caption: Proposed mechanistic pathway illustrating the effects of Canagliflozin on 3NP induced HD
